Working Figure of the Angiogenesis Pathway Genes
Multiple Gene-Environment Interactions on the Angiogenesis Gene-Pathway Impact Rectal Cancer Risk and Survival. Noha Sharafeldin, et al. Int J Environ Res Public Health. 2017 Oct;14(10):1146. PMC5664647, F1

Working Figure of the Angiogenesis Pathway Genes. Key gene components of pathway in blue frames: VEGF = vascular endothelial growth factor; FLT1 = vascular endothelial growth factor receptor 1; KDR = vascular endothelial growth factor receptor 2; HIF-1 = hypoxia-inducible factor 1; PDGF = platelet-derived growth factor; TEK = TEK receptor tyrosine kinase; TGFβ = Transforming growth factor, beta; TGFβR = Transforming growth factor, beta receptor; IGFR = insulin-like growth factor receptor. Secondary interacting genes of pathway in black frames: NF-kB = nuclear factor of kappa light polypeptide gene enhancer in B-cells; CXCL8 = C-X-C motif chemokine ligand 8; CXCR1 = C-X-C motif chemokine receptor 1; CXCR2 = C-X-C motif chemokine receptor 2; IL-1A = interleukin-1, alpha; IL-1B = interleukin-1, beta; TNF = tumor necrosis factor; MMPs (MMP1, MMP3, MMP7, MMP9) = matrix metallopeptidases; BMPs (BMP1, BMP2, BMP4, BMPR1A, BMPR1B, BMPR2, GDF10) = bone morphogenetic proteins; TLRs (TLR2, TLR3, TLR4) = toll-like receptors; EGR2 = early growth response 2; EGFR = epidermal growth factor receptor; IRS1 = insulin receptor substrate 1; VDR = Vitamin D Receptor. Environmental factors in green text.

Candidate Homo sapiens genes, from OCR of the figure and alias matching: FLT1, KDR, TEK, TGFB1, CXCL8, CXCR1, CXCR2, IL1B, TNF, EGR2, EGFR, IRS1, VDR
